Possible Homo sapiens genes, matched automatically to the figure's text: TLR4, MIR6089, TRAF6
Possible Mus musculus genes, matched automatically to the figure's text: Tlr4, Traf6, Mirt2

Caption: Mechanism of lncRNAs for regulating macrophage proliferation and differentiation. LncRNA Mirt2 promotes the M2 polarization of macrophages by inhibiting the Lys63 (K63) ubiquitination of TRAF6. LncRNA NEAT1 increases the expression of TRAF6 and TAK1 by binding to miR-125a-5p, eventually leading to M1 polarization of macrophages. Overexpression of lncRNA IGHCγ1 promotes the activation of the NF-κB signaling pathway by regulating miR-6891-3p/TLR4 axis, thereby aggravating the TLR4-mediated inflammatory response of macrophages. LncRNA HIX003209 promotes the expression of TLR4 and activation of NF-κB in macrophages by targeting miR-6089.
Paper: Role of Long Noncoding RNAs in the Regulation of Cellular Immune Response and Inflammatory Diseases. Fen Feng, et al. Cells. 2022 Nov;11(22):3642. PMC9688074, F1
Pathway figure: Long Noncoding RNAs in the Regulation of Cellular Immune Response and Inflammatory Diseases
